DUMP biosynthesis in Acetivibrio thermocellus (strain ATCC 27405 / DSM 1237 / JCM 9322 / NBRC 103400 / NCIMB 10682 / NRRL B-4536 / VPI 7372) (Clostridium thermocellum)

Class: Pyrimidine metabolism

Sub-pathway: dUMP from dCTP
Step 1 of 1: dCTP deaminase, dUMP-forming, gene dcd (Cthe_1477), UniProt A3DFH7, EC 3.5.4.30
  dCTP + 2 H2O = dUMP + NH4(+) + diphosphate [RHEA:19205]
  Function: Bifunctional enzyme that catalyzes both the deamination of dCTP to dUTP and the hydrolysis of dUTP to dUMP without releasing the toxic dUTP intermediate.
  Evidence for the pathway: by sequence model
